FASTK (Fas-activated serine/threonine kinase)
Signalling relations curated in SPIKE. Organism: Homo sapiens.

Interacts with: CALCOCO2 (Y2H) [PMID 17145710]; CRK [PMID 17474147]; TIA1 (IP) [PMID 16189514]; MDFI (IP) [PMID 16713569]; RBPMS (IP) [PMID 16713569]